The pathway for 1,2-Propanediol (1,2-PDO) production from CO2 in Synechococcus elongatus PCC 7942
Engineering a cyanobacterium as the catalyst for the photosynthetic conversion of CO2 to 1,2-propanediol. Han Li, et al. Microb Cell Fact. 2013;12:4-4. PMC3556108, F1

The pathway for 1,2-Propanediol (1,2-PDO) production from CO2 in Synechococcus elongatus PCC 7942. A) Light reaction of photosynthesis generates ATP and reducing equivalents NADPH, which power the CO2 fixation through Calvin cycle and the synthetic 1,2-PDO production pathway. gldA, yqhD and mgsA are from E.coli. Secondary alcohol dehydrogenases (sADHs) are from C. beijerinckii and T. brockii. DHAP, dihydroxyacetone phosphate. GAP, glyceraldehyde-3-phosphate. F6P, fructose-6-phophate. B) Two possible pathways for 1,2-Propanediol synthesis from methylglyoxal.

Text mining of the figure suggests these Homo sapiens genes: RASA1, TNFSF14, WDTC1, CXCL1
